Major signaling pathways leading to cellular apoptosis
Getting away with murder: how do the BCL-2 family of proteins kill with immunity?. Thibaud T. Renault, et al. Ann N Y Acad Sci. ;1285(1):59-79. PMC3663908, F1

The major signaling pathways leading to cellular apoptosis. The extrinsic pathway of apoptosis (upper left corner) is engaged by plasma membrane associated death receptors belonging to the TNF-R (tumor necrosis factor receptor) superfamily (e.g., TNF-R1/2, CD95/FAS). Upon engagement of these receptors by their respective ligands (e.g., TNF-α, FASL), conformation changes within the trimerized receptor/ligand complexes recruits adaptor proteins (e.g., FADD) and caspase-8 (and/or caspase-10 in human; represented in blue) to assemble a death inducing signaling complex, referred to as the DISC. Assembly of the DISC promotes caspase-8 activation; cleavage and activation of executioner caspases-3, -6 or -7 (represented in green), and cell death.[] The intrinsic pathway (also called mitochondrial pathway of apoptosis) responds to cellular stresses like DNA damage (through p53), viral infection, protein misfolding, and oxidative-stress. These signals converge to activate the pro-apoptotic proteins of the BCL-2 family. Pro-apoptotic effectors (e.g., BAX, in blue) are able to target mitochondria and induce mitochondrial outer membrane permeabilization (MOMP); in which numerous pro-apoptotic proteins of the intermembrane space (e.g., cytochrome c, the second mitochondrial-derived activator of caspases SMAC/DIABLO, and HtrA2/Omi) are released into the cytosol. Direct activator BH3-only proteins (e.g., BID and BIM, in yellow) and other signals (e.g., p53 or sphingolipids from the ER) facilitate the activation of BAX and BAK. Sensitizers/de-repressors (e.g., BAD and Noxa, in green) interact with the anti-apoptotic members (e.g., BCL-2 and BCL-xL, in red) to lower the cell death threshold. Once in the cytosol, cytochrome c interacts with the adaptor protein apoptotic protease activating factor 1 (APAF-1) to form the apoptosome, which triggers the recruitment and the activation of the caspase-9 (represented in purple). Inhibitors of apoptosis (IAPs) inhibit caspase activation, and SMAC/DIABLO relieves this inhibition. Once initiator caspases (e.g., caspases-8 and -9) are activated, they trigger downstream activation of effector caspases-3 and -7, which cleave numerous cellular substrates including the inhibitor to the caspase activated DNAse (iCAD). Additionally, granzyme B, which is released by cytotoxic T cells, can also directly trigger effector caspase activation to promote cell death. The extrinsic pathway can also engage the intrinsic pathway via caspase-8-mediated cleavage of BID (in yellow) to amplify pro-apoptotic signaling.

Candidate Homo sapiens genes, from OCR of the figure and alias matching: FADD, BAX, BID, BAD, HTRA2
Candidate Mus musculus genes, from OCR of the figure and alias matching: Fadd, Bax, Bid, Bad, Htra2
